MNXR169453: reaction in the MetaNetX namespace

Reaction: N-(15S)-hydroperoxy-(5Z,8Z,11Z,13E)-eicosatetraenoyl-gamma-aminobutanoate (MNXM163450) = O2 (MNXM735438) + N-(5Z,8Z,11Z,14Z)-eicosatetraenoyl-gamma-aminobutanoate (MNXM737026)
Mass and charge balanced.

The same reaction in each source database:
- Rhea 50180: N-(5Z,8Z,11Z,14Z)-eicosatetraenoyl-gamma-aminobutanoate + O2 = N-(15S)-hydroperoxy-(5Z,8Z,11Z,13E)-eicosatetraenoyl-gamma-aminobutanoate
